Bleomycin (part 3 of 4)
Mus musculus, Comparative Toxicogenomics Database, MeSH D001761

- Thioctic Acid inhibits the reaction [Bleomycin results in increased phosphorylation of SMAD3 protein] (PMID 35187969)
- Cannabidiol analog inhibits the reaction [Bleomycin results in decreased expression of SMTN mRNA] (PMID 30825431)
- lenabasum inhibits the reaction [Bleomycin results in decreased expression of SMTN mRNA] (PMID 30825431)
- SPARC protein results in increased susceptibility to Bleomycin (PMID 19446018)
- Bleomycin results in increased expression of and results in increased activity of ST14 protein (PMID 26599507)
- honokiol inhibits the reaction [Bleomycin results in increased expression of STAT3 protein modified form] (PMID 32032644)
- STAT6 gene mutant form results in decreased susceptibility to Bleomycin (PMID 15322207)
- Soot inhibits the reaction [Bleomycin results in increased expression of STK11 protein] (PMID 31302203)
- [Etoposide co-treated with Cisplatin co-treated with Bleomycin] results in decreased expression of TCP1 protein (PMID 29733421)
- TERT gene mutant form results in decreased susceptibility to Bleomycin (PMID 18008008)
- 12-(3-adamantan-1-ylureido)dodecanoic acid inhibits the reaction [Bleomycin results in increased expression of TGFB1 mRNA] (PMID 28694203)
- 12-(3-adamantan-1-ylureido)dodecanoic acid inhibits the reaction [Bleomycin results in increased expression of TGFB1 protein] (PMID 28694203)
- 2-((dimethylamino)methyl)-9-hydroxythieno(2,3-c)isoquinolin-5(4H)-one inhibits the reaction [Bleomycin results in increased expression of TGFB1 protein] (PMID 27704718)
- (3R)-((2,3-dihydro-5-methyl-3-((4-morpholinyl)methyl)pyrrolo-(1,2,3-de)-1,4-benzoxazin-6-yl)(1-naphthalenyl))methanone inhibits the reaction [Bleomycin results in increased expression of TGFB1 mRNA] (PMID 31901889)
- 5-hydroxydecanoic acid inhibits the reaction [baicalein inhibits the reaction [Bleomycin results in increased expression of TGFB1 protein]] (PMID 37783230)
- 5-hydroxydecanoic acid inhibits the reaction [Diazoxide inhibits the reaction [Bleomycin results in increased expression of TGFB1 protein]] (PMID 37783230)
- [Bleomycin co-treated with Cannabidiol analog] results in decreased expression of TGFB1 mRNA (PMID 30033591)
- [Bleomycin co-treated with Rosiglitazone] results in decreased expression of TGFB1 mRNA (PMID 30033591)
- bufotalin inhibits the reaction [Bleomycin results in increased expression of TGFB1 protein] (PMID 38158113)
- Calcitriol inhibits the reaction [Bleomycin results in increased expression of TGFB1 mRNA] (PMID 26520185)
- camostat inhibits the reaction [Bleomycin results in increased expression of TGFB1 mRNA] (PMID 26599507)
- Cannabidiol analog inhibits the reaction [Bleomycin results in increased expression of TGFB1 mRNA] (PMID 30033591)
- Dexamethasone inhibits the reaction [Bleomycin results in increased expression of TGFB1 mRNA] (PMID 28694203)
- Dexamethasone inhibits the reaction [Bleomycin results in increased expression of TGFB1 protein] (PMID 28300665, 28694203)
- Diazoxide inhibits the reaction [Bleomycin results in increased expression of TGFB1 protein] (PMID 37783230)
- Grape Seed Extract inhibits the reaction [Bleomycin results in increased expression of TGFB1 protein] (PMID 28300665)
- honokiol inhibits the reaction [Bleomycin results in increased expression of TGFB1 protein] (PMID 32032644)
- lenabasum inhibits the reaction [Bleomycin results in increased expression of TGFB1 protein] (PMID 27153807)
- loganin inhibits the reaction [Bleomycin results in increased expression of TGFB1 mRNA] (PMID 35279615)
- morroniside inhibits the reaction [Bleomycin results in increased expression of TGFB1 mRNA] (PMID 35279615)
- N-((3-(aminomethyl)phenyl)methyl)ethanimidamide promotes the reaction [Bleomycin results in increased expression of TGFB1 mRNA] (PMID 26526764)
- Rosiglitazone inhibits the reaction [Bleomycin results in increased expression of TGFB1 mRNA] (PMID 19147827, 30033591)
- Simvastatin inhibits the reaction [Bleomycin results in increased expression of TGFB1 mRNA] (PMID 19080365)
- Simvastatin inhibits the reaction [Bleomycin results in increased expression of TGFB1 protein] (PMID 19080365)
- SPL-334 inhibits the reaction [Bleomycin results in increased expression of TGFB1 protein] (PMID 26209236)
- tetrathiomolybdate inhibits the reaction [Bleomycin results in increased expression of TGFB1 protein] (PMID 15541506)
- Thioctic Acid inhibits the reaction [Bleomycin results in increased expression of TGFB1 protein] (PMID 35187969)
- Dinoprostone inhibits the reaction [Bleomycin results in increased expression of TGFB3 mRNA] (PMID 28434932)
- Cannabidiol analog promotes the reaction [Bleomycin results in increased expression of THBS2 protein] (PMID 30825431)
- lenabasum inhibits the reaction [Bleomycin results in increased expression of THBS2 protein] (PMID 30825431)
- Dexamethasone inhibits the reaction [Bleomycin results in increased expression of TIMP1 protein] (PMID 28300665)
- Grape Seed Extract inhibits the reaction [Bleomycin results in increased expression of TIMP1 protein] (PMID 28300665)
- honokiol inhibits the reaction [Bleomycin results in increased expression of TIMP1 protein] (PMID 32032644)
- Cannabidiol analog inhibits the reaction [Bleomycin results in increased expression of TNC protein] (PMID 30825431)
- lenabasum inhibits the reaction [Bleomycin results in increased expression of TNC protein] (PMID 30825431)
- 2-((dimethylamino)methyl)-9-hydroxythieno(2,3-c)isoquinolin-5(4H)-one inhibits the reaction [Bleomycin results in increased expression of TNF protein] (PMID 27704718)
- (3R)-((2,3-dihydro-5-methyl-3-((4-morpholinyl)methyl)pyrrolo-(1,2,3-de)-1,4-benzoxazin-6-yl)(1-naphthalenyl))methanone inhibits the reaction [Bleomycin results in increased expression of TNF mRNA] (PMID 31901889)
- Calcitriol inhibits the reaction [Bleomycin results in increased expression of TNF mRNA] (PMID 26520185)
- Curcumin inhibits the reaction [Bleomycin results in increased expression of TNF mRNA] (PMID 35716765)
- Curcumin inhibits the reaction [Bleomycin results in increased expression of TNF protein] (PMID 35716765)
- Enalapril inhibits the reaction [Bleomycin results in increased expression of TNF mRNA] (PMID 12003776)
- honokiol inhibits the reaction [Bleomycin results in increased expression of TNF protein] (PMID 32032644)
- Oils, Volatile inhibits the reaction [Bleomycin results in increased expression of TNF protein] (PMID 28850077)
- pirinixic acid inhibits the reaction [Bleomycin results in increased expression of TNF protein] (PMID 16317386)
- Simvastatin inhibits the reaction [Bleomycin results in increased expression of TNF protein] (PMID 19080365)
- tetrathiomolybdate inhibits the reaction [Bleomycin results in increased expression of TNF mRNA] (PMID 15541506)
- Thioctic Acid inhibits the reaction [Bleomycin results in increased expression of TNF mRNA] (PMID 35187969)
- TNF protein affects the susceptibility to Bleomycin (PMID 33647319)
- TRPM2 gene mutant form inhibits the reaction [Bleomycin results in increased secretion of TNF protein] (PMID 26600069)
- verlukast inhibits the reaction [Bleomycin results in increased expression of TNF protein] (PMID 17118201)
- zileuton inhibits the reaction [Bleomycin results in increased expression of TNF protein] (PMID 17118201)
- TNFRSF1A results in increased susceptibility to Bleomycin (PMID 12003776)
- TNFRSF1B results in increased susceptibility to Bleomycin (PMID 12003776)
- Cannabidiol analog promotes the reaction [Bleomycin results in increased expression of TYMP protein] (PMID 30825431)
- Soot inhibits the reaction [Bleomycin results in increased expression of ULK1 protein modified form] (PMID 31302203)
- Cannabidiol analog inhibits the reaction [Bleomycin results in increased expression of VAV1 mRNA] (PMID 30825431)
- lenabasum inhibits the reaction [Bleomycin results in increased expression of VAV1 mRNA] (PMID 30825431)
- Cannabidiol analog promotes the reaction [Bleomycin results in increased expression of VEGFB protein] (PMID 30825431)
- lenabasum inhibits the reaction [Bleomycin results in increased expression of VEGFB protein] (PMID 30825431)
- geranylgeranylacetone inhibits the reaction [Bleomycin results in increased expression of VIM mRNA] (PMID 37307957)
- geranylgeranylacetone inhibits the reaction [Bleomycin results in increased expression of VIM protein] (PMID 37307957)
- Cannabidiol analog inhibits the reaction [Bleomycin results in decreased expression of VWF protein] (PMID 30825431)
- Cannabidiol analog inhibits the reaction [Bleomycin results in decreased expression of WIF1 mRNA] (PMID 30825431)
- lenabasum inhibits the reaction [Bleomycin results in decreased expression of WIF1 mRNA] (PMID 30825431)

Effects on cell and tissue processes:
- Bleomycin promotes the reaction [Tobacco Smoke Pollution results in increased activation of protein kinase B activity], in Lung (PMID 30572104)
- Bleomycin results in increased activation of protein kinase B activity, in Lung (PMID 30572104, 32032644)
- honokiol inhibits the reaction [Bleomycin results in increased activation of protein kinase B activity], in Lung (PMID 32032644)
- Tobacco Smoke Pollution promotes the reaction [Bleomycin results in increased activation of protein kinase B activity], in Lung (PMID 30572104)
- [Bleomycin results in increased positive regulation of protein serine/threonine kinase activity] which results in increased AMP-activated protein kinase activity, in Lung (PMID 31302203)
- Soot inhibits the reaction [[Bleomycin results in increased positive regulation of protein serine/threonine kinase activity] which results in increased AMP-activated protein kinase activity], in Lung (PMID 31302203)
- Bleomycin inhibits the reaction [Azacitidine results in increased apoptotic process], in Hematopoietic Stem Cells (PMID 32278510)
- Bleomycin results in increased apoptotic process, in Hepatocytes (PMID 10449034)
- Bleomycin results in increased apoptotic process, in Bronchi, Epithelial Cells (PMID 24459475)
- Bleomycin results in increased apoptotic process, in Pulmonary Alveoli, Epithelial Cells (PMID 24459475)
- MYC protein promotes the reaction [Bleomycin results in increased apoptotic process], in Hepatocytes (PMID 10449034)
- Bleomycin results in increased ATP metabolic process, in Lung (PMID 31302203)
- [Bleomycin results in increased ATP metabolic process] which results in decreased abundance of Adenosine Triphosphate, in Lung (PMID 31302203)
- Soot inhibits the reaction [Bleomycin results in increased ATP metabolic process], in Lung (PMID 31302203)
- Soot inhibits the reaction [[Bleomycin results in increased ATP metabolic process] which results in decreased abundance of Adenosine Triphosphate], in Lung (PMID 31302203)
- 2-(3,4-dimethoxybenzyl)-7-(1-(1-hydroxyethyl)-4-phenylbutyl)-5-methylimidazo(5,1-f)(1,2,4)triazin-4 (3H)-one inhibits the reaction [Bleomycin results in increased cardiac muscle hypertrophy], in Heart Ventricles (PMID 24899690)
- Bleomycin results in increased cardiac muscle hypertrophy, in Heart Ventricles (PMID 24899690)
- Bleomycin results in increased cell population proliferation, in Lung, Fibroblasts (PMID 25648892)
- Bleomycin results in increased cell population proliferation, in Fibroblasts, Cells, Cultured (PMID 25648892)
- Bleomycin results in increased cell population proliferation, in Skin, Myofibroblasts (PMID 35187969)
- Thioctic Acid inhibits the reaction [Bleomycin results in increased cell population proliferation], in Skin, Myofibroblasts (PMID 35187969)
- [Bleomycin co-treated with Azacitidine] results in decreased cellular metabolic process, in Hematopoietic Stem Cells (PMID 32278510)
- Bleomycin inhibits the reaction [Azacitidine results in decreased cellular metabolic process], in Hematopoietic Stem Cells (PMID 32278510)
- Bleomycin results in decreased cellular metabolic process, in Semen, Spermatocytes (PMID 34818114)
- thymoquinone affects the reaction [Bleomycin results in decreased cellular metabolic process], in Semen, Spermatocytes (PMID 34818114)
- Bleomycin results in increased cellular response to DNA damage stimulus, in Spermatogonia, Cell Line, Transformed (PMID 24571982)
- Bleomycin results in increased cellular response to hydrogen peroxide, in Alveolar Epithelial Cells, Cells, Cultured (PMID 26600069)
- [Bleomycin results in increased cellular response to hydrogen peroxide] which results in increased expression of CXCL2 protein, in Alveolar Epithelial Cells, Cells, Cultured (PMID 26600069)
- [Bleomycin results in increased cellular response to hydrogen peroxide] which results in increased positive regulation of cytosolic calcium ion concentration, in Alveolar Epithelial Cells, Cells, Cultured (PMID 26600069)
- [Bleomycin results in increased cellular response to hydrogen peroxide] which results in increased positive regulation of NAD+ ADP-ribosyltransferase activity, in Alveolar Epithelial Cells, Cells, Cultured (PMID 26600069)
- N-(oxo-5,6-dihydrophenanthridin-2-yl)-N,N-dimethylacetamide hydrochloride inhibits the reaction [Bleomycin results in increased cellular response to hydrogen peroxide], in Alveolar Epithelial Cells, Cells, Cultured (PMID 26600069)
- N-(oxo-5,6-dihydrophenanthridin-2-yl)-N,N-dimethylacetamide hydrochloride inhibits the reaction [[Bleomycin results in increased cellular response to hydrogen peroxide] which results in increased positive regulation of cytosolic calcium ion concentration], in Alveolar Epithelial Cells, Cells, Cultured (PMID 26600069)
- N-(oxo-5,6-dihydrophenanthridin-2-yl)-N,N-dimethylacetamide hydrochloride inhibits the reaction [[Bleomycin results in increased cellular response to hydrogen peroxide] which results in increased positive regulation of NAD+ ADP-ribosyltransferase activity], in Alveolar Epithelial Cells, Cells, Cultured (PMID 26600069)
- TRPM2 gene mutant form inhibits the reaction [Bleomycin results in increased cellular response to hydrogen peroxide], in Alveolar Epithelial Cells, Cells, Cultured (PMID 26600069)
- TRPM2 gene mutant form inhibits the reaction [[Bleomycin results in increased cellular response to hydrogen peroxide] which results in increased expression of CXCL2 protein], in Alveolar Epithelial Cells, Cells, Cultured (PMID 26600069)
- TRPM2 gene mutant form inhibits the reaction [[Bleomycin results in increased cellular response to hydrogen peroxide] which results in increased positive regulation of cytosolic calcium ion concentration], in Alveolar Epithelial Cells, Cells, Cultured (PMID 26600069)
- Bleomycin affects ceramide metabolic process, in Skin (PMID 29033951)
- S1PR5 protein affects the reaction [Bleomycin affects ceramide metabolic process], in Skin (PMID 29033951)
- Arsenic Trioxide inhibits the reaction [Bleomycin results in increased collagen biosynthetic process], in Lung (PMID 24762191)
- Bleomycin results in increased collagen biosynthetic process, in Lung (PMID 24762191, 31884830)
- [Bleomycin results in increased collagen biosynthetic process] which results in increased abundance of Hydroxyproline, in Lung (PMID 31884830)
- MIR182 affects the reaction [[Bleomycin results in increased collagen biosynthetic process] which results in increased abundance of Hydroxyproline], in Lung (PMID 31884830)
- Bleomycin results in decreased collagen fibril organization, in Lung (PMID 37399107)
- Bleomycin results in increased collagen fibril organization, in Lung (PMID 33647319, 35716765, 36087614)
- Bleomycin results in increased collagen fibril organization, in Skin (PMID 35187969)
- [Bleomycin results in increased collagen fibril organization] which results in increased abundance of Hydroxyproline, in Lung (PMID 39405678)
- Curcumin inhibits the reaction [Bleomycin results in increased collagen fibril organization], in Lung (PMID 35716765)
- MKLN1 mRNA alternative form affects the reaction [Bleomycin results in increased collagen fibril organization], in Lung (PMID 38460002)
- Thioctic Acid inhibits the reaction [Bleomycin results in increased collagen fibril organization], in Skin (PMID 35187969)
- TNF protein affects the reaction [Bleomycin results in increased collagen fibril organization], in Lung (PMID 33647319)
- Bleomycin results in increased detection of oxidative stress, in Serum (PMID 35187969)
- Thioctic Acid inhibits the reaction [Bleomycin results in increased detection of oxidative stress], in Serum (PMID 35187969)
- 2-((dimethylamino)methyl)-9-hydroxythieno(2,3-c)isoquinolin-5(4H)-one inhibits the reaction [Bleomycin results in increased DNA modification], in Lung, Epithelium (PMID 27704718)
- 2-((dimethylamino)methyl)-9-hydroxythieno(2,3-c)isoquinolin-5(4H)-one inhibits the reaction [[Bleomycin results in increased DNA modification] which results in increased abundance of 8-Hydroxy-2'-Deoxyguanosine], in Lung, Epithelium (PMID 27704718)
- Bleomycin results in increased DNA modification, in Lung, Epithelium (PMID 27704718)
- [Bleomycin results in increased DNA modification] which results in increased abundance of 8-Hydroxy-2'-Deoxyguanosine, in Lung, Epithelium (PMID 27704718)
- [Bleomycin results in increased leukocyte migration involved in immune response] which results in increased eosinophil migration, in Lung, Eosinophils (PMID 36087614)
- Bleomycin results in increased epithelial to mesenchymal transition, in Pulmonary Alveoli (PMID 35654123)
- TH5487 inhibits the reaction [Bleomycin results in increased epithelial to mesenchymal transition], in Pulmonary Alveoli (PMID 35654123)
- [Bleomycin affects mitotic cell cycle process] which results in increased G2/M transition of mitotic cell cycle, in Hematopoietic Stem Cells (PMID 32278510)
- Bleomycin results in decreased germ-line stem cell division, in Testis, Germ Cells (PMID 29733421)
- [Etoposide co-treated with Cisplatin co-treated with Bleomycin] results in decreased germ-line stem cell division, in Testis, Germ Cells (PMID 29733421)
- [SLCO2A1 gene mutant form results in increased susceptibility to Bleomycin] which results in increased granulocyte migration, in Lung (PMID 32828905)
- Bleomycin inhibits the reaction [Azacitidine results in decreased histone H3-K9 acetylation], in Hematopoietic Stem Cells (PMID 32278510)
- Bleomycin results in increased inflammatory response, in Lung (PMID 33647319, 35716765)
- Bleomycin results in increased inflammatory response, in Skin (PMID 35187969)
- Curcumin inhibits the reaction [Bleomycin results in increased inflammatory response], in Lung (PMID 35716765)
- Thioctic Acid inhibits the reaction [Bleomycin results in increased inflammatory response], in Skin (PMID 35187969)
- TNF protein affects the reaction [Bleomycin results in increased inflammatory response], in Lung (PMID 33647319)
- Bleomycin results in increased lactate dehydrogenase activity, in Lung (PMID 28300665)
- Dexamethasone inhibits the reaction [Bleomycin results in increased lactate dehydrogenase activity], in Lung (PMID 28300665)
- Grape Seed Extract inhibits the reaction [Bleomycin results in increased lactate dehydrogenase activity], in Lung (PMID 28300665)
- Bleomycin results in increased leukocyte chemotaxis involved in inflammatory response, in Lung (PMID 26345256)
- Bleomycin results in increased leukocyte chemotaxis involved in inflammatory response, in Lung, Leukocytes (PMID 25071917)
- Soot promotes the reaction [Bleomycin results in increased leukocyte chemotaxis involved in inflammatory response], in Lung, Leukocytes (PMID 25071917)
- Bleomycin results in increased leukocyte migration involved in immune response, in Lung (PMID 36087614)
- [Bleomycin results in increased leukocyte migration involved in immune response] which results in increased lymphocyte migration, in Lung, Lymphocytes (PMID 36087614)
- [Bleomycin results in increased leukocyte migration involved in immune response] which results in increased macrophage migration, in Lung, Macrophages (PMID 36087614)
- [Bleomycin results in increased leukocyte migration involved in immune response] which results in increased neutrophil migration, in Lung, Neutrophils (PMID 36087614)
- 12-(3-adamantan-1-ylureido)dodecanoic acid inhibits the reaction [Bleomycin results in increased leukocyte migration involved in inflammatory response], in Lung, Neutrophils (PMID 28694203)
- 12-(3-adamantan-1-ylureido)dodecanoic acid inhibits the reaction [Bleomycin results in increased leukocyte migration involved in inflammatory response], in Lung, Lymphocytes (PMID 28694203)
- 12-(3-adamantan-1-ylureido)dodecanoic acid inhibits the reaction [Bleomycin results in increased leukocyte migration involved in inflammatory response], in Lung, Macrophages (PMID 28694203)
- Bleomycin results in increased leukocyte migration involved in inflammatory response, in Bronchi (PMID 23759512)
- Bleomycin results in increased leukocyte migration involved in inflammatory response, in Lung (PMID 26520185, 26526764, 39405678)
- Bleomycin results in increased leukocyte migration involved in inflammatory response, in Lung, Neutrophils (PMID 28300665, 28694203)
- Bleomycin results in increased leukocyte migration involved in inflammatory response, in Lung, Macrophages (PMID 28300665, 28694203)
- Bleomycin results in increased leukocyte migration involved in inflammatory response, in Lung, Lymphocytes (PMID 28300665, 28694203)
- Bleomycin results in increased leukocyte migration involved in inflammatory response, in Pulmonary Alveoli (PMID 29175452)
- Calcitriol inhibits the reaction [Bleomycin results in increased leukocyte migration involved in inflammatory response], in Lung (PMID 26520185)
- Dexamethasone inhibits the reaction [Bleomycin results in increased leukocyte migration involved in inflammatory response], in Lung, Neutrophils (PMID 28300665, 28694203)
- Dexamethasone inhibits the reaction [Bleomycin results in increased leukocyte migration involved in inflammatory response], in Lung, Macrophages (PMID 28300665, 28694203)
- Dexamethasone inhibits the reaction [Bleomycin results in increased leukocyte migration involved in inflammatory response], in Lung, Lymphocytes (PMID 28694203)
- Grape Seed Extract inhibits the reaction [Bleomycin results in increased leukocyte migration involved in inflammatory response], in Lung (PMID 28300665)
- Grape Seed Extract inhibits the reaction [Bleomycin results in increased leukocyte migration involved in inflammatory response], in Lung, Neutrophils (PMID 28300665)
- Grape Seed Extract inhibits the reaction [Bleomycin results in increased leukocyte migration involved in inflammatory response], in Lung, Macrophages (PMID 28300665)
- (+)-JQ1 compound inhibits the reaction [Bleomycin results in increased leukocyte migration involved in inflammatory response], in Bronchi (PMID 23759512)
- N-((3-(aminomethyl)phenyl)methyl)ethanimidamide inhibits the reaction [Bleomycin results in increased leukocyte migration involved in inflammatory response], in Lung (PMID 26526764)
- NOS2 protein affects the reaction [Bleomycin results in increased leukocyte migration involved in inflammatory response], in Lung (PMID 26526764)
- Bleomycin affects lipid catabolic process, in Lung (PMID 28850077)
- [Bleomycin affects lipid catabolic process] which results in increased abundance of Malondialdehyde, in Lung (PMID 28850077)
- Oils, Volatile inhibits the reaction [[Bleomycin affects lipid catabolic process] which results in increased abundance of Malondialdehyde], in Lung (PMID 28850077)
- Bleomycin results in increased lipid oxidation, in Lung (PMID 32032644)
- Bleomycin results in increased lipid oxidation, in Testis (PMID 34818114)
- [Bleomycin results in increased lipid oxidation] which results in increased abundance of Malondialdehyde, in Lung (PMID 32032644)
- [Bleomycin results in increased lipid oxidation] which results in increased abundance of Malondialdehyde, in Testis (PMID 34818114)
- honokiol inhibits the reaction [Bleomycin results in increased lipid oxidation], in Lung (PMID 32032644)
- honokiol inhibits the reaction [[Bleomycin results in increased lipid oxidation] which results in increased abundance of Malondialdehyde], in Lung (PMID 32032644)
- thymoquinone affects the reaction [[Bleomycin results in increased lipid oxidation] which results in increased abundance of Malondialdehyde], in Testis (PMID 34818114)
- Bleomycin results in increased lymphocyte migration, in Lung (PMID 26209236)
- SPL-334 inhibits the reaction [Bleomycin results in increased lymphocyte migration], in Lung (PMID 26209236)
- Bleomycin results in increased macrophage activation, in Lung (PMID 33647319)
- TNF protein affects the reaction [Bleomycin results in increased macrophage activation], in Lung (PMID 33647319)
- Bleomycin results in increased macrophage differentiation, in Lung (PMID 26526764)
- N-((3-(aminomethyl)phenyl)methyl)ethanimidamide inhibits the reaction [Bleomycin results in increased macrophage differentiation], in Lung (PMID 26526764)
- Bleomycin affects mitotic cell cycle process, in Hematopoietic Stem Cells (PMID 32278510)
- Bleomycin affects the reaction [[Azacitidine affects mitotic cell cycle process] which affects mitotic G1 phase], in Hematopoietic Stem Cells (PMID 32278510)
- Bleomycin inhibits the reaction [Azacitidine results in increased necrotic cell death], in Hematopoietic Stem Cells (PMID 32278510)
- Bleomycin results in increased necrotic cell death, in Seminiferous Tubules (PMID 34818114)
- thymoquinone inhibits the reaction [Bleomycin results in increased necrotic cell death], in Seminiferous Tubules (PMID 34818114)
- Bleomycin results in increased negative regulation of adipose tissue development, in Skin, Subcutaneous Fat (PMID 30033591)
- Bleomycin results in increased negative regulation of cell differentiation, in Skin, Telocytes (PMID 30825431)
- Cannabidiol analog inhibits the reaction [Bleomycin results in increased negative regulation of cell differentiation], in Skin, Telocytes (PMID 30825431)
- Bleomycin results in increased negative regulation of endothelial cell differentiation, in Skin, Blood Vessels, Endothelial Cells (PMID 30825431)
- Cannabidiol analog inhibits the reaction [Bleomycin results in increased negative regulation of endothelial cell differentiation], in Skin, Blood Vessels, Endothelial Cells (PMID 30825431)
- Bleomycin results in increased negative regulation of male germ cell proliferation, in Testis, Germ Cells (PMID 29733421)
- [Etoposide co-treated with Cisplatin co-treated with Bleomycin] results in increased negative regulation of male germ cell proliferation, in Testis, Germ Cells (PMID 29733421)
